Pathway figure: Key role of transient receptor potential melastatin-2 channels in amyloid-Beta-induced neurovascular dysfunction
Paper: The key role of transient receptor potential melastatin-2 channels in amyloid-β-induced neurovascular dysfunction. L. Park, et al. Nat Commun. ;5:5318-5318. PMC4283829, F9
Possible Homo sapiens genes, matched automatically to the figure's text: CD36, TRPM2, PARG

Caption: Aβ1–40 (Aβ) activates the innate immunity receptor CD36 leading to production of superoxide via NADPH oxidase. Superoxide reacts with NO, made continuously in endothelial cells, to form peroxynitrite (PN). PN induces DNA damage, which, in turn, activates PARP. ADPR formation by PARG cleavage of PAR activates the Nudix (Nu) domain of TRPM2 leading to massive increases in intracellular Ca2+, which induce endothelial dysfunction. However, the involvement of other TRPM2-permeable anions, such as Na+, cannot be ruled out. In a multicellular context, for example, in vivo, PN, a diffusible agent, could also be produced by other vascular cells, and diffuse into endothelial cells to activate this pathway.
